Automatic matches of the figure's words to Homo sapiens gene names (unchecked): TLR5, TLR4, MYD88, TRAF6, TBK1, IRF3, NLRC4

Caption: Mode of action of flagellin. The binding of flagellin to TLR5 on the extracellular surface triggers the formation of TLR5 homodimers. This interaction brings in the adaptor protein MyD88, which activates two key signalling pathways: The IkB and MAPK pathways. These pathways lead to the activation of transcription factors NF‐κB and AP‐1, respectively. As a result, cytokines such as TNF‐α, IL‐6, IL‐8, and IL‐12 are produced, all of which play a role in type 1 immunity (1). Besides homodimer signalling, flagellin can also interact with TLR5/TLR4 heterodimers, activating the IRF3 pathway that results in the transcription of the IFN‐β gene (2a). The production of IFN‐β then activates the JAK–STAT signalling pathway, which enhances the synthesis of NO (2b). Additionally, flagellin can be introduced into the host cell cytoplasm via bacterial type III secretion systems. Once inside, intracellular flagellin is detected by NAIP5, leading to the formation of an inflammasome complex with NLRC4. This inflammasome activates caspase‐1 by converting it from its inactive form, procaspase‐1, into its active state. The active caspase‐1 then processes the precursors of IL‐1β (pro‐IL‐1β) and IL‐18 (pro‐IL‐18) into their active forms, IL‐1β and IL‐18, which are essential for the host defence mechanism (3)
Paper: Flagellins as Vaccine Adjuvants and Cancer Immunotherapy: Recent Advances and Future Prospects. Asma Talukder, et al. Immunology. 2025 Jun 10;176(3). PMC12500390, F1
Pathway figure: Mode of action of flagellin
